The biosynthetic pathway of ADP-L/D, D-heptose
Chemoenzymatic Synthesis of ADP-D-glycero-β-D-manno-Heptose and Study of the Substrate Specificity of HldE. Tiehai Li, et al. Bioorg Med Chem. ;22(3):1139-1147. PMC3976583, F2

Candidate Homo sapiens genes, from OCR of the figure and alias matching: WDTC1
